# ybhC, acyl-CoA thioesterase, lipoprotein (Escherichia coli K-12)

Lipid-related gene in the LIPID MAPS Proteome Database (LMP007600). Gene ID 945381. UniProt P46130.

Synonyms: ECK0761; JW0755
Summary: First 21 aa are a type II signal peptide. [More information is available at EcoGene: EG12875]. YbhC is an outer membrane lipoprotein . [More information is available at EcoCyc: EG12875].
Function: Putative thioesterase. Does not bind pectin, and has no pectinesterase activity. {ECO:0000269 PubMed:15808744, ECO:0000269 PubMed:19452549}.
Similarity: Belongs to the pectinesterase family. {ECO:0000305}.
Subcellular Location: Cell outer membrane {ECO:0000305}; Lipid- anchor {ECO:0000305}.
KEGG pathways: Metabolic pathways; Pentose and glucuronate interconversions; Starch and sucrose metabolism
GO function: aspartyl esterase activity (IEA); pectinesterase activity (IEA)
GO process: cell wall modification (IEA)
GO component: cell outer membrane (IDA); cell wall (IEA)
Domains: Pectin lyase fold; Pectin lyase fold/virulence factor; Pectinesterase, active site; Pectinesterase, catalytic